Organism: Homo sapiens

Complexes listed under this subunit:
- [this subunit] x2 [PDB; PDB:1h3i, PDB:4e47, PDB:4jds, PDB:4jlg]

Subunit: SETD7